Organism: Human parainfluenza 3 virus (strain NIH 47885)
EC: 3.2.1.18
Specific function: Attaches the virus to sialic acid-containing cell receptors and thereby initiating infection. Binding of HN protein to the receptor induces a conformational change that allows the F protein to trigger virion/cell membranes fusion (By similarity).Neuraminidase activity ensures the efficient spread of the virus by dissociating the mature virions from the neuraminic acid containing glycoproteins.
Domains: HN (PF00423)

## Gene Ontology
Biological process: viral entry into host cell; virion attachment to host cell
Cellular component: host cell plasma membrane; virion membrane; viral envelope; integral to membrane
Molecular function: host cell surface receptor binding; exo-alpha-(2->8)-sialidase activity; exo-alpha-(2->6)-sialidase activity; exo-alpha-(2->3)-sialidase activity

## References
PMID 2822598, PMID 3003381, PMID 2825443, PMID 8525632

Protein: Hemagglutinin-neuraminidase (gene HN, UniProt P08492, HMDBP14348)